Candidate Homo sapiens genes, from OCR of the figure and alias matching: PRKCA, PRKCE, PRKCG, PRKCH, PRKCQ, PRKCB, PRKCD, PRKCI, PRKCZ, PRKD3

Caption: Main mechanisms of high glucose-induced endothelial dysfunction (direct arrows indicate the direction of the pathway, whilst double arrow stands for bidirectional pathway).
Paper: Can Metformin Exert as an Active Drug on Endothelial Dysfunction in Diabetic Subjects?. Teresa Salvatore, et al. Biomedicines. 2021 Jan;9(1):3. PMC7822116, Figure 1
Pathway figure: Main mechanisms of high glucose-induced endothelial dysfunction (direct arrows indicate the direction of the pathway, whilst double arrow stands for bidirectional pathway)
